# KCS20, 3-ketoacyl-CoA synthase 20 (Arabidopsis thaliana)

Lipid-related gene in the LIPID MAPS Proteome Database (LMP009700). Gene ID 834398. UniProt Q9FG87.

Synonyms: 3-ketoacyl-CoA synthase 20; KCS20; MQD19.11; MQD19_11
Alternate names: 3-ketoacyl-CoA synthase 20
EC Number: 2.3.1.199
Catalytic Activity: A very-long-chain acyl-CoA + malonyl-CoA = CoA + a very-long-chain 3-oxoacyl-CoA + CO(2).
Enzyme Regulation: Inhibited by K3 herbicides such as alachlor, allidochlor, anilofos, cafenstrole, fentrazamide and flufenacet. {ECO:0000269 PubMed:15277688}.
Function: Mediates the synthesis of VLCFAs from 22 to 26 carbons in length (e.g. C22, C24, C26). {ECO:0000269 PubMed:15277688}.
Induction: Repressed by herbicides such as flufenacet and benfuresate. {ECO:0000269 PubMed:12916765}.
Pathway: Lipid metabolism; fatty acid biosynthesis.
Similarity: Belongs to the chalcone/stilbene synthases family. {ECO:0000305}.
Similarity: Contains 1 FAE (fatty acid elongase) domain. {ECO:0000305}.
Subcellular Location: Membrane {ECO:0000269 PubMed:15277688}; Multi-pass membrane protein {ECO:0000269 PubMed:15277688}.
Tissue Specificity: Expressed in aerial organs. {ECO:0000269 PubMed:15914083}.
KEGG pathways: Biosynthesis of secondary metabolites; Fatty acid elongation
BioCyc pathways: phosphatidylcholine acyl editing
GO function: fatty acid elongase activity (IDA)
GO process: fatty acid biosynthetic process (IEA); response to cold (IEP); response to light stimulus (IEP)
GO component: integral component of membrane (IEA)
Domains: 3-Oxoacyl-[acyl-carrier-protein (ACP)] synthase III C-terminal; FAE1/Type III polyketide synthase-like protein; Thiolase-like; Thiolase-like, subgroup; Very-long-chain 3-ketoacyl-CoA synthase